Gene cluster studied by experiment.
Organism: Streptococcus mutans
Genome: M77351.1, 290-10896
Loci: msmR-aga-msmEFG-gtfA-memK-dexB
Evidence: Southern Blot
PMID: 8764489

Genes in order:

msmR, 291-1127 (-): transcription factor, HTH_AraC,HTH_AraC,HTH_AraC,DBD-SUPERFAMILY + 0036286,DBD-SUPERFAMILY + 0035607,DBD-SUPERFAMILY + 0035607
aga, 1236-3398 (+): CAZyme, GH36
msmE, 3411-4673 (+): transporter, TC 3.A.1.1.28
msmF, 4686-5558 (+): transporter, TC 3.A.1.1.28
msmG, 5573-6406 (+): transporter, TC 3.A.1.1.28
gftA, 6602-8047 (+): CAZyme, GH13_18
msmK, 8062-9195 (+): transporter, TC 3.A.1.1.28
dexB, 9286-10896 (+): CAZyme, GH13_31

Name of this entry: raffinose degradation locus of Streptococcus mutans (PUL0088).